A KEGG ortholog group

[Functional classification]
* KEGG Orthology (KO) > Brite Hierarchies > Protein families: genetic information processing > Transcription factors
* Transcription factors > Prokaryotic type > Helix-turn-helix > AraC family

Name of this ortholog: AraC family transcriptional regulator, L-rhamnose operon regulatory protein RhaS
KEGG ortholog K02855
Symbol: rhaS

[Genes in model organisms]
* Escherichia coli K-12 MG1655: rhaS

[Cross-references]
* COG: COG2207

[References]
* Egan SM and Schleif RF. A regulatory cascade in the induction of rhaBAD. J Mol Biol 234:87-98 (1993) PMID:8230210
* Via P et al. Transcriptional regulation of the Escherichia coli rhaT gene. Microbiology (Reading) 142 ( Pt 7):1833-40 (1996) PMID:8757746
